# annexin A2
KEGG ortholog K17092
Symbol: ANXA2

Pathways:
- Salmonella infection (map05132)

Functional classification:
- KEGG Orthology (KO) > Brite Hierarchies > Protein families: genetic information processing > Membrane trafficking
- KEGG Orthology (KO) > Brite Hierarchies > Protein families: signaling and cellular processes > Exosome
- Membrane trafficking > Autophagy > Chaperone mediated autophagy (CMA) > Selective cargos
- Exosome > Exosomal proteins > Proteins found in most exosomes

Genes in model organisms:
- Homo sapiens (human): ANXA2
- Mus musculus (house mouse): Anxa2
- Rattus norvegicus (rat): Anxa2
- Danio rerio (zebrafish): 100006250, anxa2a, anxa14, anxa2b

Cross-references:
- GO: 0004859 0005544
- TC: 1.A.31.1.4 9.A.48.1

References:
- de Graauw M et al. Annexin A2 depletion delays EGFR endocytic trafficking via cofilin activation and enhances EGFR signaling and metastasis formation. Oncogene 33:2610-9 (2014) doi:10.1038/onc.2013.219
